SYK (Homo sapiens): relations recorded in INOH
Pathway Commons derived these pairs by rule from the database's reactions. Any PMIDs belong to those reactions, and may not test the pair. Where INOH names a whole class, such as kinases, every member is listed, tested or not.

SYK changes the state of AKT1 [PMID 1374684, 1381348, 2466336, 2833705, 7543144, 7624799 and 118 more]; AKT2 [PMID 1374684, 1381348, 2466336, 2833705, 7543144, 7624799 and 123 more]; AKT3 [PMID 1374684, 1381348, 2466336, 2833705, 7543144, 7624799 and 118 more].
SYK controls phosphorylation of AKT1 [PMID 15996891, 16303314]; AKT2 [PMID 15996891, 16303314]; AKT3 [PMID 15996891, 16303314].